Text mining of the figure suggests these Homo sapiens genes: NLRC3, IFI16, CGAS, TBK1, IRF3, TREX1, DHX9, DHX36, MYD88, CASP1
Text mining of the figure suggests these Mus musculus genes: Nlrc3, Cgas, Tbk1, Irf3, Trex1, Dhx9, Dhx36, Myd88, Casp1

Caption: Cytosolic viral DNA sensing. DNA is a PAMP that can be delivered to the cytoplasm of host cells during microbial infection. Several DNA sensors have been reported to promote the activation of innate immune signaling by activating a STING-dependent signaling pathway. Among them, cGAS can catalyze ATP and GTP to generate the second messenger cyclic GMP-AMP (cGAMP) and then activate STING. However, the molecular basis by which other DNA sensors activate STING is not well understood. RNA polymerase III can activate the immune response in a STING-independent way, RNA polymerase III can transcribe poly (dA-dT) into dsRNA, which is then recognized by RIG-I. Several members of DExD/H helicases are also respond to cytosolic dsDNA, such as DHX9, DHX36 and DDX41. In IRF3-mediated innate immune responses of fibroblasts, DNA-PK recognizes cytoplasmic dsDNA of vaccinia virus. TREX1 is well known to protect host from excessive inflammation via efficiently degrading cytosolic endogenous DNA. PYHIN family proteins: AIM2 and IFI16. AIM2 senses dsDNA from virus and oligomerizes to form AIM2 inflammasome. IFI16 binds to cytoplasmic viral DNA and mediates the activation of STING-TBK1-IRF3 axis. Moreover, NLRC3 recognizes dsDNA and releases STING, which activates type I interferon induction
Paper: Cytosolic and nuclear recognition of virus and viral evasion. Siji Li, et al. Mol Biomed. 2021 Dec;2:30. PMC8607372, F2
Pathway figure: Cytosolic and nuclear recognition of virus and viral evasion
